Glycerol degradation via glycerol kinase pathway in Borreliella burgdorferi (strain ATCC 35210 / DSM 4680 / CIP 102532 / B31) (Borrelia burgdorferi)

Class: Polyol metabolism

Sub-pathway: sn-glycerol 3-phosphate from glycerol
Step 1 of 1: Glycerol kinase, gene glpK (BB_0241), UniProt O51257, EC 2.7.1.30
  glycerol + ATP = sn-glycerol 3-phosphate + ADP + H(+) [RHEA:21644]
  Regulation: Inhibited by fructose 1,6-bisphosphate (FBP).
  Evidence for the pathway: by sequence model
